Network: Mutation-inactivated CASR to CasR-PTH signaling pathway
KEGG network element N00292, Homo sapiens
Type: Variant

Definition:
Ca2+ -> CASR* // GNAQ

Steps:
(1) Ca2+ (Calcium cation) activates CASR*.
(2) CASR* has lost its interaction with GNAQ.

Variants:
846v1 (CASR*)  CASR mutation

Metabolites:
Calcium cation (C00076)

Genes:
CASR; calcium sensing receptor (GeneID 846)
GNAQ; G protein subunit alpha q (GeneID 2776)

Network maps:
CaSR-PTH signaling (nt06318)

Diseases:
Primary hyperparathyroidism (H00246)
Neonatal hyperparathyroidism (H02030)

References:
Warner J et al. Genetic testing in familial isolated hyperparathyroidism: unexpected results and their implications. J Med Genet 41:155-60 (2004) PMID:14985373
Hendy GN et al. Calcium-sensing receptor and associated diseases. Prog Mol Biol Transl Sci 89:31-95 (2009) PMID:20374733
Colella M et al. Recent advances in understanding the extracellular calcium-sensing receptor. F1000Res 5:F1000 Faculty Rev-2535 (2016) PMID:27803801
